sphingomyelin d18:1(1+) (Homo sapiens): relations recorded in HumanCyc
Pathway Commons derived these pairs by rule from the database's reactions. Any PMIDs belong to those reactions, and may not test the pair.

sphingomyelin d18:1(1+) is produced from 1,2-diacyl-sn-glycero-3-phosphocholine(1+) [PMID 14685263]; ceramide.
sphingomyelin d18:1(1+) is used to produce ceramide; choline phosphate(1-) [PMID 10823942].